EC 1.2.1.36: retinal dehydrogenase (BRENDA) (part 1 of 6)
Synonyms: aldehyde dehydrogenase 1A1, ALDH 1A1, ALDH 1A2, ALDH class 1, ALDH-1A1, ALDH-3A1, ALDH1, ALDH1A1, Aldh1a2, Aldh1a3, cytosolic retinal dehydrogenase, dehydrogenase, retinal, dehydrogenase/reductase member 3, DHRS3, ETA-crystallin, NAD-dependent retinal dehydrogenase, NAD-dependent retinal dehydrogenases, PB-RALDH, phenobarbital-induced aldehyde dehydrogenase, RALDH, RALDH-1, RALDH-3, RalDH1, RALDH1A1, RALDH2, RALDH3, Raldh4, RDH12, RDH13, retialdehyde dehydrogenase, Retinal dehydrogenase, retinal dehydrogenase 1, retinal dehydrogenase 2, retinal dehydrogenase 3, retinal dehydrogenase 4, retinal dehydrogenase type-2, retinal dehydrogenase-2, retinal dehydrogenase/reductase, retinal short-chain dehydrogenase/reductase, retinalaldehyde dehydrogenase 2, retinaldehyde dehydrogenase, retinaldehyde dehydrogenase 1, retinaldehyde dehydrogenase 2, retinaldehyde dehydrogenase 3, retinaldehyde dehydrogenase type II, retinaldehyde dehydrogenase type-1, retinaldehyde dehydrogenase-2, retinaldehyde dehydrogenases, retinol dehydrogenase 13, retSDR1, testis-specific aldehyde dehydrogenase, thyroid-hormone-binding protein, type 2 retinaldehyde dehydrogenase, xCTBP, xCTBP/xALDH1, zRalDH
BRENDA pathways: acetate fermentation; aerobic toluene degradation; octane oxidation; propanol degradation
KEGG pathways: Aminobenzoate degradation; Biosynthesis of secondary metabolites; Geraniol degradation; Glycolysis / Gluconeogenesis; Microbial metabolism in diverse environments; Pyruvate metabolism; Retinol metabolism
MetaCyc pathways: D-phenylglycine degradation; benzoate biosynthesis II (CoA-independent, non-beta-oxidative); benzoate biosynthesis III (CoA-dependent, non-beta-oxidative); beta myrcene degradation; cytosolic NADPH production (yeast); ethanol degradation II; ethanol degradation III; ethanol degradation IV; geraniol and nerol degradation; hypotaurine degradation; isopropylamine degradation; mandelate degradation I; octane oxidation; pyruvate fermentation to acetate VIII; retinoate biosynthesis I; retinol biosynthesis; salicin biosynthesis; salicortin biosynthesis; the visual cycle I (vertebrates); toluene degradation to benzoate

Protein:
- Rattus norvegicus, Ovis aries aries, Mus musculus, Xenopus laevis, Homo sapiens [Bhat 1999, Lamb 1998, Penzes 1997, Labrecque 1993, Zhao 1996, Moore 1998, Posch 1992, Duester 2003, Yamauchi 2002, Maly 2003, Sladek 2003, BRENDA reference 656159, Moreb 2005, Huq 2006, Rahman 2006, Belyaeva 2008, Collard 2007, Shimazaki 2007, Kurth 2007, Ahrendt 2008, Huang 2009, Elizondo 2009, Kot-Leibovich 2009, Kirschner 2010, Bchini 2013a]
- further papers [Wang 2011, Xu 2018, Farazuddin 2019, Thangavelu 2019, Park 2017]
- 18-days-pregnant Sprague-Dawley rats; Rattus norvegicus [Mey 2003]
- Sprague-Dawley rat; Rattus norvegicus [Everts 2005]
- Sprague-Dawley, BR strain; Rattus norvegicus, Rattus norvegicus BR [Leo 1989, el Akawi 1994, Bhat 1998]
- Wistar strain; Rattus norvegicus, Rattus norvegicus Wistar [Moffa 1970]
- class I enzyme; Rattus norvegicus [Montplaisir 2002]
- cross between 129/Sv and C57BL/6 mouse strains; Mus musculus [Kurth 2007]
- deermouse; Peromyscus maniculatus [Leo 1989]
- elephant shrew, Macroscelidea, protein of eye lens eta-crystallin is identified with retinal dehydrogenase; Galegeeska rufescens [Graham 1996]
- isozyme type-1; Mus musculus [Gagnon 2003]
- isozyme type-2; Mus musculus [Bordelon 2004]
- isozyme type-3; Mus musculus [Dupe 2003]
- male Lewis rats; Rattus norvegicus [Kern 2007]
- type-2 isozyme; Mus musculus [Gagnon 2002]
- zebra finch; Taeniopygia guttata [Kim 2005]
- A0A150BLG9; Bacillus cereus [Jung 2017]
- ALDH1 (Q28399); Elephantulus edwardii [Bateman 2003]
- ALDH1A1 (P00352); Homo sapiens [Bchini 2013b, Wang 2017]
- Aldh1a1 (P24549); Mus musculus [Vermot 2006, Goswami 2009]
- Aldh1a1 (P24549), Aldh1a2 (Q62148); Mus musculus [Ruehl 2006]
- ALDH1A1 (P27463), ALDH6 (Q9DD46); Gallus gallus [Golz 2008]
- Aldh1a1 (P51647); Rattus norvegicus, Rattus norvegicus Sprague-Dawley [Fujiwara 2009, Zhang 2015, Ito 2014]
- Aldh1a1 (P51647) (male and pregnant female Wistar rats); Rattus norvegicus [Fujiwara 2007]
- Aldh1a1 (P51647), Aldh1a2 (Q63639), Aldh1a3 (Q8K4D8) (Aldh1a1 (P51647): Wistar rat; Aldh1a1 (P51647): Wistar rats; Aldh1a2 (Q63639): Wistar rat; Aldh1a2 (Q63639): Wistar rats; Aldh1a3 (Q8K4D8): Wistar rat; Aldh1a3 (Q8K4D8): Wistar rats); Rattus norvegicus [Fujiwara 2006]
- ALDH1A2 (O93344), ALDH1A1 (P27463); Gallus gallus [BRENDA reference 762796]
- ALDH1A2 (O94788); Homo sapiens [Marchitti 2007, BRENDA reference 762796]
- ALDH1A2 (O94788), ALDH1A1 (P00352), ALDH1A3 (P47895); Homo sapiens [Ma 2020, Bui 2021, Jimenez 2019, Buchman 2017, BRENDA reference 763752]
- Aldh1a2 (Q62148); Mus musculus [Molotkov 2005, Vermot 2005, Ribes 2006, Alnouti 2008]
- Aldh1a2 (Q63639); Rattus norvegicus [Lamb 1999, Wang 1996, Bchini 2013b]
- Aldh1a3 (Q9JHW9); Mus musculus [Graham 2006, Sima 2009]
- aldh8a1 (A9YD19), aldh1a3 (Q0H2G3); Danio rerio [Liang 2008]

Reaction and mechanism:
- retinal + NAD+ + H2O = retinoate + NADH + H+ (acts on both the all-trans- and 13-cis-form of retinal); Rattus norvegicus [Moffa 1970]
- retinal + NAD+ + H2O = retinoate + NADH + H+ (catalytic active nucleophil Cys302, not responsible for substrate specificity); Rattus norvegicus [Montplaisir 2002]
- retinal + NAD+ + H2O = retinoate + NADH + H+ (does not catalyze 13-cis-retinal oxidation); Rattus norvegicus [Bhat 1999]
- retinal + NAD+ + H2O = retinoate + NADH + H+ (participates in vitamin A metabolism); Rattus norvegicus [Labrecque 1993]
- retinal + NAD+ + H2O = retinoate + NADH + H+ (sulfhydryl group involved in activity); Mus musculus [Gagnon 2002]

Natural substrates and products:
- enzyme is involved in retinoic acids biosynthesis, which are important signaling molecules in embryogenesis and tissue differentiation; Mus musculus [Gagnon 2003]
- physiological function, newborn lethal defect due to isozyme type-3 inactivation is prevented by maternal retinoic acid treatment, overview; Mus musculus [Dupe 2003]
- the enzyme xCTBP/xALDH1 binds T3 within living cells; Xenopus laevis [Yamauchi 2002]
- type-2 isozyme catalyzes the last step in biosynthesis of retinoic acid in embryos and adult reproductive organs, isozyme type-2 regulates the retinoic acid level during embryogenesis and tissue differentiation; Mus musculus [Gagnon 2002]
- 13-cis-retinal + NAD+ + H2O -> 13-cis-retinoate + NADH (type-2 isozyme); Mus musculus [Gagnon 2002]
- 9-cis-retinal + NAD+ + H2O -> 9-cis-retinoate + NADH; Mus musculus [Gagnon 2003]
- 9-cis-retinal + NAD+ + H2O -> 9-cis-retinoate + NADH (step in biosynthesis of vitamin A, transduction by nuclear retinoid receptors, required for ontogenesis and homeostasis of numerous tissues); Mus musculus [Dupe 2003]
- 9-cis-retinal + NAD+ + H2O -> 9-cis-retinoate + NADH (type-2 isozyme); Mus musculus [Gagnon 2002]
- all-trans retinal + NAD+ + H2O -> all-trans retinoate + NADH + 2 H+; Homo sapiens [Bui 2021]
- all-trans-retinal + H2O + NAD+ -> all-trans-retinoate + NADH + 2 H+; Homo sapiens [Ma 2020, Jimenez 2019, Buchman 2017, Wang 2017]
- all-trans-retinal + NAD+ + H2O -> all-trans-retinoate + NADH; Mus musculus [Gagnon 2003]
- all-trans-retinal + NAD+ + H2O -> all-trans-retinoate + NADH (second step in retinol clearance in adult mice, null mutants show retinol clearance reduced by 7%, and a lower LD50 concentration for all-trans-retinol compared to the wild-type mice); Mus musculus [BRENDA reference 656159]
- all-trans-retinal + NAD+ + H2O -> all-trans-retinoate + NADH (step in biosynthesis of vitamin A, transduction by nuclear retinoid receptors, required for ontogenesis and homeostasis of numerous tissues); Mus musculus [Dupe 2003]
- all-trans-retinal + NAD+ + H2O -> all-trans-retinoate + NADH (type-2 isozyme); Mus musculus [Gagnon 2002]
- all-trans-retinal + NAD+ + H2O -> all-trans-retinoate + NADH + 2 H+; Rattus norvegicus, Homo sapiens, Rattus norvegicus Sprague-Dawley [Bchini 2013b, Zhang 2015, Ito 2014]
- all-trans-retinal + NAD+ + H2O -> all-trans-retinoic acid + NADH (key enzyme in retinoic acid biosynthesis, essential in developing diaphragm, enzyme inhibition or disfunction causes the serious developmental anomaly congenital diaphragmatic hernia, i.e. CDH); Rattus norvegicus [Mey 2003]
- retinal + NAD+ + H2O -> all-trans-retinoate + NADH + 2 H+; Gallus gallus, Homo sapiens [BRENDA reference 762796]
- retinal + NAD+ + H2O -> retinoate + NADH; Rattus norvegicus, Rattus norvegicus BR, Mus musculus, Galegeeska rufescens, Homo sapiens [Leo 1989, Gagnon 2002, Bhat 1998, Penzes 1997, Labrecque 1993, Graham 1996, Lamb 1999, Montplaisir 2002, Moreb 2005]
- retinal + NAD+ + H2O -> retinoate + NADH (a null mutation of RALDH2 is embryonic lethal, eliminating most mesodermal synthesis of retinoic acid. Loss of RALDH1 eliminates synthesis od retinoic acid only in the embryonic dorsal retina with no obvious effect on development); Mus musculus [Duester 2003]
- retinal + NAD+ + H2O -> retinoate + NADH + 2 H+; Mus musculus, Homo sapiens [Farazuddin 2019, Thangavelu 2019, Park 2017, BRENDA reference 763752]
- retinal + NAD+ + H2O -> retinoate + NADH + H+; Rattus norvegicus, Mus musculus, Taeniopygia guttata, Homo sapiens [Everts 2005, Graham 2006, Fujiwara 2006, Molotkov 2005, Vermot 2005, Ribes 2006, Huq 2006, Kim 2005, Ruehl 2006, Sima 2009, Huang 2009, Elizondo 2009, Bchini 2013a, Wang 2011]
- retinal + NAD+ + H2O => retinoate + NADH (acts on both the all-trans- and 13-cis-form of retinal, all-trans retinal more actively oxidized than 13-cis retinal); Rattus norvegicus, Rattus norvegicus Wistar [Moffa 1970]

Substrates and products:
- 13-cis-retinal is not an efficient substrate, isomerisation of 13-cis-retinal into all-trans-retinal provides substrate for all-trans retinoic acid synthesis; Rattus norvegicus, Rattus norvegicus BR [el Akawi 1994]
- also active with medium-chain saturated aliphatic aldehydes; Homo sapiens [Sladek 2003]
- does not catalyze 13-cis-retinal oxidation; Rattus norvegicus [Bhat 1999]
- in the first acylation step, the activated catalytic Cys, Cys300 in BcALDH, attacks the substrate aldehyde group to form a thio-hemiacetal intermediate. The oxidized NAD(P)+ cofactor takes up a hydride ion from the thio-hemiacetal intermediate, which transforms it to a thioester intermediate. This intermediate is then deacylated by a water molecule, in which the additional catalytic residue Glu, Glu266 in BcALDH, activates the hydrolytic water molecule by abstracting a proton. Finally, the reduced NAD(P)H is released. Plausible mechanism for the minor reducing activity of BcALDH with all-trans-retinal, overview. The beta-ionone ring of the superimposed retinoic acid (REA) is bound at the mouth of the channel and exposed to the solvent. The substrate binding pocket-bound REA shows a bent conformation in the carbon positions from 9 to 11. Molecular docking of retinoic acid into the enzyme structure. BcALDH has a strict substrate preference for oxidation of all-trans-retinal, with no activity detected against 9-cis-retinal and 13-cis-retinal. BcALDH also has 14 and 30fold lower Km values for all-trans-retinal compared to the small aldehydes acetaldehyde and benzaldehyde, respectively; Bacillus cereus [Jung 2017]
- isoform RALDH3 does not show activity for either 9-cis or 13-cis retinal substrates, isoform RALDH4 is inactive for all-trans retinal substrate; Mus musculus [Sima 2009]
- molecular basis of retinal recognition, comparison of enzyme from Rattus and human, overview. In contrast to long chain unsaturated substrates, the rate-limiting step of retinal oxidation by RALDHs is associated with acylation. Retinal recognition occurs in two steps: binding into the substrate access channel, and a slower structural reorganization with a rate constant of the same magnitude. The conformational transition of the RALDH-retinal complex significantly contributes to the rate-limiting step that controls the kinetics of retinal oxidation, as a prerequisite for the formation of a catalytically competent Michaelis complex. The conclusion is consistent with the general notion that structural flexibility within the active site of ALDH enzymes has been shown to be an integral component of catalysis. No activity with 2,4-decadienal, citral, and hexanal; Homo sapiens [Bchini 2013b]
- molecular basis of retinal recognition,comparison of enzyme from Rattus and human, overview. In contrast to long chain unsaturated substrates, the rate-limiting step of retinal oxidation by RALDHs is associated with acylation. Retinal recognition occurs in two steps: binding into the substrate access channel, and a slower structural reorganization with a rate constant of the same magnitude. The conformational transition of the RALDH-retinal complex significantly contributes to the rate-limiting step that controls the kinetics of retinal oxidation, as a prerequisite for the formation of a catalytically competent Michaelis complex. The conclusion is consistent with the general notion that structural flexibility within the active site of ALDH enzymes has been shown to be an integral component of catalysis; Rattus norvegicus [Bchini 2013b]
- no significant conversion of 17beta-, 3alpha- and 11beta-hydroxysteroids, and corresponding ketosteroids; Homo sapiens [Belyaeva 2008]
- show no activity with either 9-cis or 13-cis retinal; Mus musculus [Sima 2009]
- substrate specificities at different substrate concentrations, no activity with 13-cis-retinal; Mus musculus [Gagnon 2003]
- substrate specificities of wild-type isozyme type-2 and mutant L459F/N460G; Mus musculus [Bordelon 2004]
- the dissociation of NADH from the enzyme is the rate-limiting step for ALDH1A1-mediated aldehyde oxidation. ALDH1A1 can also use glutathione (GSH) and dihydrolipoic acid (DHLA) as electron donors to reduce NAD+ to NADH, product identification by thin layer chromatography (TLC). Even though they share the same NAD+-binding sites and the same active sites, the enzymatic mechanism of the GSH/DHLA-dependent NAD+-reduction activity of ALDH1A1 is distinct from its aldehyde-dehydrogenase activity; Homo sapiens [Wang 2017]
- 10'-apo-beta-carotenal + NAD+ + H2O -> 10'-apo-beta-carotenoic acid + NADH + 2 H+ (i.e. (2E,4E,6E,8E,10E,12E,14E)-4,9,13-trimethyl-15-(2,6,6-trimethylcyclohex-1-en-1-yl)pentadeca-2,4,6,8,10,12,14-heptaenal); Homo sapiens [BRENDA reference 763752]
- 12'-apo-beta-carotenal + NAD+ + H2O -> 12'-apo-beta-carotenoic acid + NADH + 2 H+ (i.e. (2E,4E,6E,8E,10E,12E)-2,7,11-trimethyl-13-(2,6,6-trimethylcyclohex-1-en-1-yl)trideca-2,4,6,8,10,12-hexaenal); Homo sapiens [BRENDA reference 763752]
- 13-cis-retinal + NAD+ + H2O -> 13-cis-retinoate + NADH (type-2 isozyme, 2fold lower activity compared to all-trans-retinal); Mus musculus [Gagnon 2002]
- 13-cis-retinal + NAD+ + H2O -> 13-cis-retinoate + NADH + H+; Mus musculus [Sima 2009]
- 13-cis-retinal + NAD+ + H2O -> 13-cis-retinoate + NADH + H+ (isoform RALDH4 oxidizes 13-cis retinal with lower catalytic efficiency than 9-cis retinal); Mus musculus [Sima 2009]
- 14'-apo-beta-carotenal + NAD+ + H2O -> 14'-apo-beta-carotenoic acid + NADH + 2 H+ (i.e. (2E,4E,6E,8E,10E)-5,9-dimethyl-11-(2,6,6trimethylcyclohex-1-en-1-yl)undeca-2,4,6,8,10-pentaenal); Homo sapiens [BRENDA reference 763752]
- 2,4-decadienal + NAD+ + H2O -> 2,4-decadienoate + NADH + 2 H+; Rattus norvegicus [Bchini 2013b]
- 2,4-decadienal + NAD+ + H2O -> 2,4-decadienoate + NADH + H+; Homo sapiens, Rattus norvegicus [Bchini 2013a]
- 3-deoxyglucosone + NAD+ + H2O -> 2-keto-3-deoxygluconate + NADH + H+; Mus musculus, Homo sapiens [Collard 2007]
- 9-cis-retinal + NAD+ + H2O -> 9-cis-retinoate + NADH; Rattus norvegicus, Mus musculus [Montplaisir 2002, Dupe 2003]
- 9-cis-retinal + NAD+ + H2O -> 9-cis-retinoate + NADH (poortly active with); Rattus norvegicus [Montplaisir 2002]
- 9-cis-retinal + NAD+ + H2O -> 9-cis-retinoate + NADH (type-2 isozyme, 5fold lower activity compared to all-trans-retinal); Mus musculus [Gagnon 2002]
- 9-cis-retinal + NAD+ + H2O -> 9-cis-retinoate + NADH + H+; Mus musculus [Sima 2009]
- 9-cis-retinal + NAD+ + H2O -> 9-cis-retinoate + NADH + H+ (isoform RALDH4 catalyzes 9-cis retinal oxidation with 3fold higher efficiency than 13-cis retinal); Mus musculus [Sima 2009]
- acetaldehyde + NAD(P)+ + H2O -> acetate + NAD(P)H + H+; Bacillus cereus [Jung 2017]
- acetaldehyde + NAD+ + H2O -> acetate + NADH + H+; Homo sapiens, Mus musculus, Xenopus laevis [Sladek 2003, Bordelon 2004, Rahman 2006, Alnouti 2008]
- acetaldehyde + NAD+ + H2O -> acetate + NADH + H+ (acetaldehyde is not a substrate); Rattus norvegicus [Lamb 1999]
- acetaldehyde + NAD+ + H2O -> acetate + NADH + H+ (no substrate inhibition); Rattus norvegicus [Labrecque 1993]
- aldophosphoamide + NAD+ + H2O -> ?; Homo sapiens [Sladek 2003]
- all-trans retinal + NAD+ + H2O -> all-trans-retinoate + NADH + H+ (RALDH3 oxidizes all-trans retinal with high catalytic efficiency); Mus musculus [Sima 2009]
- all-trans retinal + NAD+ + H2O -> retinoate + NADH + H+; Mus musculus [Sima 2009]
- all-trans retinaldehyde + NAD+ + H2O -> all-trans retinoic acid + NADH + H+; Mus musculus [Goswami 2009]
- all-trans-retinal + H2O + NAD+ -> all-trans-retinoate + NADH + 2 H+; Homo sapiens [Ma 2020]
- all-trans-retinal + NAD+ + H2O -> all-trans-retinoate + NADH; Rattus norvegicus, Mus musculus [Montplaisir 2002, BRENDA reference 656159, Dupe 2003]
- all-trans-retinal + NAD+ + H2O -> all-trans-retinoate + NADH (preferred substrate of recombinant isozyme type-1); Mus musculus [Gagnon 2003]
- all-trans-retinal + NAD+ + H2O -> all-trans-retinoate + NADH (preferred substrate, type-2 isozyme); Mus musculus [Gagnon 2002]
- all-trans-retinal + NAD+ + H2O -> all-trans-retinoic acid + NADH; Rattus norvegicus [Mey 2003]
- all-trans-retinal + NADH + H+ -> all-trans-retinol + NAD+; Bacillus cereus [Jung 2017]
- all-trans-retinal + NADPH + H+ -> all-trans-retinol + NADP+; Bacillus cereus [Jung 2017]
- all-trans-retinaldehyde + NAD(P)H -> NAD(P)+ + H2O + all-trans-retinoate; Homo sapiens [Belyaeva 2008]
- all-trans-retinol + NAD(P)H -> NAD(P)+ + H2O + all-trans-retinaldehyde; Homo sapiens [Belyaeva 2008]
- all-trans-retinol + NAD+ + H2O -> all-trans-retinoic acid + NADH + H+; Bacillus cereus [Jung 2017]
- all-trans-retinol + NADP+ + H2O -> all-trans-retinoic acid + NADPH + H+; Bacillus cereus [Jung 2017]
- benzaldehyde + NAD(P)+ + H2O -> benzoate + NAD(P)H + H+; Bacillus cereus [Jung 2017]
- benzaldehyde + NAD+ + H2O -> benzoate + NADH + H+; Rattus norvegicus, Mus musculus, Homo sapiens [Penzes 1997, Graham 2006, Collard 2007]
- BODIPY-aminoacetaldehyde + NAD+ + H2O -> ?; Homo sapiens [Park 2017]
- citral + NAD+ + H2O -> (2E)-3,7-dimethylocta-2,6-dienoic acid + NADH + H+; Homo sapiens, Rattus norvegicus [Bchini 2013a]
- citral + NAD+ + H2O -> 3,7-dimethyl-2,6-octadienoate + NADH + 2 H+; Rattus norvegicus [Bchini 2013b]
- decanal + NAD+ + H2O -> decanoate + NADH; Mus musculus [Bordelon 2004]
- decanal + NAD+ + H2O -> decanoate + NADH + 2 H+; Rattus norvegicus, Homo sapiens [Bchini 2013b]
- decanal + NAD+ + H2O -> decanoate + NADH + H+; Mus musculus, Homo sapiens, Rattus norvegicus [Graham 2006, Bchini 2013a]
- decanal + NAD+ + H2O -> decanoic acid + NADH; Rattus norvegicus [Penzes 1997, Wang 1996]
- dihydrolipoic acid + H2O + NAD+ -> ? + NADH + 2 H+; Homo sapiens [Wang 2017]
- glutathione + H2O + NAD+ -> GSSG + NADH + 2 H+; Homo sapiens [Wang 2017]
- hexanal + H2O + NAD+ -> hexanoate + NADH + 2 H+; Homo sapiens [Jimenez 2019]
- hexanal + NAD+ + H2O -> hexanoate + NADH + 2 H+; Rattus norvegicus [Bchini 2013b]
- hexanal + NAD+ + H2O -> hexanoate + NADH + H+; Rattus norvegicus, Mus musculus, Homo sapiens [Penzes 1997, Bordelon 2004, Graham 2006, Bchini 2013a]
- octanal + NAD+ + H2O -> octanoate + NADH; Rattus norvegicus, Mus musculus [Lamb 1998, Penzes 1997, Wang 1996, Bordelon 2004]
- octanal + NAD+ + H2O -> octanoate + NADH + H+; Mus musculus [Graham 2006]
- propanal + NAD+ + H2O -> propanoate + NADH + H+; Rattus norvegicus [Penzes 1997]
- propanal + NAD+ + H2O -> propionate + NADH; Rattus norvegicus [Montplaisir 2002]
- propionaldehyde + NAD+ -> propionate + NADH + H+; Homo sapiens [Buchman 2017]
- retinal + NAD+ + H2O -> retinoate + NADH; Elephantulus edwardii, Mus musculus [Bateman 2003, Duester 2003]
- retinal + NAD+ + H2O -> retinoate + NADH (efficiency of conversion of all-trans-retinal to retinoic acid is 2fold and 5fold higher than 13-cis and 9-cis-retinal, respectively); Mus musculus [Gagnon 2002]
- retinal + NAD+ + H2O -> retinoate + NADH (enzyme also accounts for about 90% of the 9-cis-retinal dehydrogenase activity); Rattus norvegicus, Rattus norvegicus BR [el Akawi 1994]
- retinal + NAD+ + H2O -> retinoate + NADH (preferred substrate); Homo sapiens [Sladek 2003]

References:
[Moffa 1970] Moffa, D.J.; Lotspeich, F.J.; Krause, R.F. Preparation and properties of retinal-oxidizing enzyme from rat intestinal mucosa (1970), J. Biol. Chem., 245, 439-447.
[Leo 1989] Leo, M.A.; Kim, C.I.; Lowe, N.; Lieber, C.S. Increased hepatic retinal dehydrogenase activity after phenobarbital and ethanol administration (1989), Biochem. Pharmacol., 38, 97-103.
[el Akawi 1994] el Akawi, Z.; Napoli, J.L. Rat liver cytosolic retinal dehydrogenase: comparison of 13-cis-, 9-cis-, and all-trans-retinal as substrates and effects of cellular retinoid-binding proteins and retinoic acid on activity (1994), Biochemistry, 33, 1938-1943.
[Bhat 1999] Bhat, P.V.; Samaha, H. Kinetic properties of the human liver cytosolic aldehyde dehydrogenase for retinal isomers (1999), Biochem. Pharmacol., 57, 195-197.
[Lamb 1998] Lamb, A.L.; Wang, X.; Napoli, J.L.; Newcomer, M.E. Purification, crystallization and preliminary X-ray diffraction studies of retinal dehydrogenase type II (1998), Acta Crystallogr. Sect. D, 54, 639-642.
[Gagnon 2002] Gagnon, I.; Duester, G.; Bhat, P.V. Kinetic analysis of mouse retinal dehydrogenase type-2 (RALDH2) for retinal substrates (2002), Biochim. Biophys. Acta, 1596, 156-162.
[Bhat 1998] Bhat, P.V.; Marcinkiewicz, M.; Li, Y.; Mader, S. Changing patterns of renal retinal dehydrogenase expression parallel nephron development in the rat (1998), J. Histochem. Cytochem., 46, 1025-1032.
[Penzes 1997] Penzes, P.; Wang, X.; Napoli, J.L. Enzymic characteristics of retinal dehydrogenase type I expressed in Escherichia coli (1997), Biochim. Biophys. Acta, 1342, 175-181.
[Labrecque 1993] Labrecque, J.; Bhat, P.V.; Lacroix, A. Purification and partial characterization of a rat kidney aldehyde dehydrogenase that oxidizes retinal to retinoic acid (1993), Biochem. Cell Biol., 71, 85-89.
[Graham 1996] Graham, C.; Hodin, J.; Wistow, G. A retinaldehyde dehydrogenase as a structural protein in a mammalian eye lens. Gene recruitment of beta-crystallin (1996), J. Biol. Chem., 271, 15623-15628.
[Lamb 1999] Lamb, A.L.; Newcomer, M.E. The structure of retinal dehydrogenase type II at 2.7 A resolution: implications for retinal specificity (1999), Biochemistry, 38, 6003-6011.
[Wang 1996] Wang, X.; Penzes, P.; Napoli, J.L. Cloning of a cDNA encoding an aldehyde dehydrogenase and its expression in Escherichia coli. Recognition of retinal as substrate (1996), J. Biol. Chem., 271, 16288-16293.
[Zhao 1996] Zhao, D.; McCaffery, P.; Ivins, K.J.; Neve, R.L.; Hogan, P.; Chin, W.W.; Drager, U.C. Molecular identification of a major retinoic-acid-synthesizing enzyme, a retinaldehyde-specific dehydrogenase (1996), Eur. J. Biochem., 240, 15-22.
[Moore 1998] Moore, S.A.; Baker, H.M.; Blythe, T.; Kitson, K.E.; Kitson, T.M.; Baker, E.N. Sheep liver cytosolic aldehyde dehydrogenase: the structure reveals the basis for the retinal specificity of class 1 aldehyde dehydrogenases (1998), Structure, 6, 1541-1551.
[Posch 1992] Posch, K.C.; Burns, R.D; Napoli, J.L. Biosynthesis of all-trans-retinoic acid from retinal. Recognition of retinal bound to cellular retinol binding protein (type I) as substrate by a purified cytosolic dehydrogenase (1992), J. Biol. Chem., 267, 19676-19682.
[Mey 2003] Mey, J.; Babiuk, R.P.; Clugston, R.; Zhang, W.; Greer, J.J. Retinal dehydrogenase-2 is inhibited by compounds that induce congenital diaphragmatic hernias in rodents (2003), Am. J. Pathol., 162, 673-679.
[Gagnon 2003] Gagnon, I.; Duester, G.; Bhat, P.V. Enzymatic characterization of recombinant mouse retinal dehydrogenase type 1 (2003), Biochem. Pharmacol., 65, 1685-1690.
[Bateman 2003] Bateman, O.A.; Purkiss, A.G.; van Montfort, R.; Slingsby, C.; Graham, C.; Wistow, G. Crystal structure of eta-crystallin: adaptation of a class 1 aldehyde dehydrogenase for a new role in the eye lens (2003), Biochemistry, 42, 4349-4356.
[Duester 2003] Duester, G.; Mic, F.A.; Molotkov, A. Cytosolic retinoid dehydrogenases govern ubiquitous metabolism of retinol to retinaldehyde followed by tissue-specific metabolism to retinoic acid (2003), Chem. Biol. Interact., 143-144, 201-210.
[Yamauchi 2002] Yamauchi, K.; Nakajima, J. Effect of coenzymes and thyroid hormones on the dual activities of Xenopus cytosolic thyroid-hormone-binding protein (xCTBP) with aldehyde dehydrogenase activity (2002), Eur. J. Biochem., 269, 2257-2264.
[Maly 2003] Maly, I.P.; Crotet, V.; Toranelli, M. The so-called "testis-specific aldehyde dehydrogenase" corresponds to type 2 retinaldehyde dehydrogenase in the mouse (2003), Histochem. Cell Biol., 119, 169-174.
[Sladek 2003] Sladek, N.E. Human aldehyde dehydrogenases: Potential pathological, pharmacological, and toxicological impact (2003), J. Biochem. Mol. Toxicol., 17, 7-23.
[Montplaisir 2002] Montplaisir, V.; Lan, N.C.; Guimond, J.; Savineau, C.; Bhat, P.V.; Mader, S. Recombinant class I aldehyde dehydrogenases specific for all-trans- or 9-cis-retinal (2002), J. Biol. Chem., 277, 17486-17492.
[BRENDA reference 656159] BRENDA reference 656159 
[Bordelon 2004] Bordelon, T.; Montegudo, S.K.; Pakhomova, S.; Oldham, M.L.; Newcomer, M.E. A disorder to order transition accompanies catalysis in retinaldehyde dehydrogenase type II (2004), J. Biol. Chem., 279, 43085-43091.
[Moreb 2005] Moreb, J.S.; Gabr, A.; Vartikar, G.R.; Gowda, S.; Zucali, J.R.; Mohuczy, D. Retinoic acid down-regulates aldehyde dehydrogenase and increases cytotoxicity of 4-hydroperoxycyclophosphamide and acetaldehyde (2005), J. Pharmacol. Exp. Ther., 312, 339-345.
[Dupe 2003] Dupe, V.; Matt, N.; Garnier, J.M.; Chambon, P.; Mark, M.; Ghyselinck, N.B. A newborn lethal defect due to inactivation of retinaldehyde dehydrogenase type 3 is prevented by maternal retinoic acid treatment (2003), Proc. Natl. Acad. Sci. USA, 100, 14036-14041.
[Everts 2005] Everts, H.B.; Sundberg, J.P.; Ong, D.E. Immunolocalization of retinoic acid biosynthesis systems in selected sites in rat (2005), Exp. Cell Res., 308, 309-319.
[Graham 2006] Graham, C.E.; Brocklehurst, K.; Pickersgill, R.W.; Warren, M.J. Characterization of retinaldehyde dehydrogenase 3 (2006), Biochem. J., 394, 67-75.
[Fujiwara 2006] Fujiwara, K.; Maekawa, F.; Kikuchi, M.; Takigami, S.; Yada, T.; Yashiro, T. Expression of retinaldehyde dehydrogenase (RALDH)2 and RALDH3 but not RALDH1 in the developing anterior pituitary glands of rats (2006), Cell Tissue Res., 328, 129-135.
[Molotkov 2005] Molotkov, A.; Molotkova, N.; Duester, G. Retinoic acid generated by Raldh2 in mesoderm is required for mouse dorsal endodermal pancreas development (2005), Dev. Dyn., 232, 950-957.
[Vermot 2005] Vermot, J.; Schuhbaur, B.; Le Mouellic, H.; McCaffery, P.; Garnier, J.M.; Hentsch, D.; Brulet, P.; Niederreither, K.; Chambon, P.; Dolle, P.; Le Roux, I. Retinaldehyde dehydrogenase 2 and Hoxc8 are required in the murine brachial spinal cord for the specification of Lim1+ motoneurons and the correct distribution of Islet1+ motoneurons (2005), Development, 132, 1611-1621.
[Ribes 2006] Ribes, V.; Wang, Z.; Dolle, P.; Niederreither, K. Retinaldehyde dehydrogenase 2 (RALDH2)-mediated retinoic acid synthesis regulates early mouse embryonic forebrain development by controlling FGF and sonic hedgehog signaling (2006), Development, 133, 351-361.
[Vermot 2006] Vermot, J.; Messaddeq, N.; Niederreither, K.; Dierich, A.; Dolle, P. Rescue of morphogenetic defects and of retinoic acid signaling in retinaldehyde dehydrogenase 2 (Raldh2) mouse mutants by chimerism with wild-type cells (2006), Differentiation, 74, 661-668.
[Huq 2006] Huq, M.D.; Tsai, N.P.; Gupta, P.; Wei, L.N. Regulation of retinal dehydrogenases and retinoic acid synthesis by cholesterol metabolites (2006), EMBO J., 25, 3203-3213.
[Kim 2005] Kim, Y.H.; Arnold, A.P. Distribution and onset of retinaldehyde dehydrogenase (zRalDH) expression in zebra finch brain: lack of sex difference in HVC and RA at early posthatch ages (2005), J. Neurobiol., 65, 260-268.
[Ruehl 2006] Ruehl, R.; Fritzsche, B.; Vermot, J.; Niederreither, K.; Neumann, U.; Schmidt, A.; Schweigert, F.J.; Dolle, P. Regulation of expression of the retinoic acid-synthesising enzymes retinaldehyde dehydrogenases in the uteri of ovariectomised mice after treatment with oestrogen, gestagen and their combination (2006), Reprod. Fertil. Dev., 18, 339-345.
[Rahman 2006] Rahman, F.B.; Yamauchi, K. Uncompetitive inhibition of Xenopus laevis aldehyde dehydrogenase 1A1 by divalent cations (2006), Zool. Sci., 23, 239-244.
[Belyaeva 2008] Belyaeva, O.V.; Korkina, O.V.; Stetsenko, A.V.; Kedishvili, N.Y. Human retinol dehydrogenase 13 (RDH13) is a mitochondrial short-chain dehydrogenase/reductase with a retinaldehyde reductase activity (2008), FEBS J., 275, 138-147.
[Marchitti 2007] Marchitti, S.A.; Deitrich, R.A.; Vasiliou, V. Neurotoxicity and metabolism of the catecholamine-derived 3,4-dihydroxyphenylacetaldehyde and 3,4-dihydroxyphenylglycolaldehyde: the role of aldehyde dehydrogenase (2007), Pharmacol. Rev., 59, 125-150.
[Alnouti 2008] Alnouti, Y.; Klaassen, C.D. Tissue distribution, ontogeny, and regulation of aldehyde dehydrogenase (Aldh) enzymes mRNA by prototypical microsomal enzyme inducers in mice (2008), Toxicol. Sci., 101, 51-64.
[Collard 2007] Collard, F.; Vertommen, D.; Fortpied, J.; Duester, G.; Van Schaftingen, E. Identification of 3-deoxyglucosone dehydrogenase as aldehyde dehydrogenase 1A1 (retinaldehyde dehydrogenase 1) (2007), Biochimie, 89, 369-373.
[Fujiwara 2007] Fujiwara, K.; Kikuchi, M.; Takigami, S.; Kouki, T.; Yashiro, T. Expression of retinaldehyde dehydrogenase 1 in the anterior pituitary glands of adult rats (2007), Cell Tissue Res., 329, 321-327.
[Liang 2008] Liang, D.; Zhang, M.; Bao, J.; Zhang, L.; Xu, X.; Gao, X.; Zhao, Q. Expressions of Raldh3 and Raldh4 during zebrafish early development (2008), Gene Expr. Patterns, 8, 248-253.
[Kern 2007] Kern, J.; Schrage, K.; Koopmans, G.C.; Joosten, E.A.; McCaffery, P.; Mey, J. Characterization of retinaldehyde dehydrogenase-2 induction in NG2-positive glia after spinal cord contusion injury (2007), Int. J. Dev. Neurosci., 25, 7-16.
[Golz 2008] Golz, S.; Muehleisen, T.; Schulte, D.; Mey, J. Regulation of RALDH-1, RALDH-3 and CYP26A1 by transcription factors cVax/Vax2 and Tbx5 in the embryonic chick retina (2008), Int. J. Dev. Neurosci., 26, 435-445.
[Shimazaki 2007] Shimazaki, Y.; Kuroda, T. Direct analysis of retinal dehydrogenase activity on an electroblotting membrane following separation by non-denaturing two-dimensional electrophoresis (2007), J. Chromatogr. B, 860, 180-184.
[Kurth 2007] Kurth, I.; Thompson, D.A.; Ruether, K.; Feathers, K.L.; Chrispell, J.D.; Schroth, J.; McHenry, C.L.; Schweizer, M.; Skosyrski, S.; Gal, A.; Huebner, C.A. Targeted disruption of the murine retinal dehydrogenase gene Rdh12 does not limit visual cycle function (2007), Mol. Cell. Biol., 27, 1370-1379.
[Sima 2009] Sima, A.; Parisotto, M.; Mader, S.; Bhat, P.V. Kinetic characterization of recombinant mouse retinal dehydrogenase types 3 and 4 for retinal substrates (2009), Biochim. Biophys. Acta, 1790, 1660-1664.
[Ahrendt 2008] Ahrendt, M.; Hammerschmidt, S.I.; Pabst, O.; Pabst, R.; Bode, U. Stromal cells confer lymph node-specific properties by shaping a unique microenvironment influencing local immune responses (2008), J. Immunol., 181, 1898-1907.
[Huang 2009] Huang, J.; Bi, Y.; Zhu, G.H.; He, Y.; Su, Y.; He, B.C.; Wang, Y.; Kang, Q.; Chen, L.; Zuo, G.W.; Luo, Q.; Shi, Q.; Zhang, B.Q.; Huang, A.; Zhou, L.; Feng, T.; Luu, H.H.; Haydon, R.C.; He, T.C.; Tang, N. Retinoic acid signalling induces the differentiation of mouse fetal liver-derived hepatic progenitor cells (2009), Liver Int., 29, 1569-1581.
[Goswami 2009] Goswami, S.; Angkasekwinai, P.; Shan, M.; Greenlee, K.J.; Barranco, W.T.; Polikepahad, S.; Seryshev, A.; Song, L.Z.; Redding, D.; Singh, B.; Sur, S.; Woodruff, P.; Dong, C.; Corry, D.B.; Kheradmand, F. Divergent functions for airway epithelial matrix metalloproteinase 7 and retinoic acid in experimental asthma (2009), Nat. Immunol., 10, 496-503.
[Elizondo 2009] Elizondo, G.; Medina-Diaz, I.M.; Cruz, R.; Gonzalez, F.J.; Vega, L. Retinoic acid modulates retinaldehyde dehydrogenase 1 gene expression through the induction of GADD153-C/EBPbeta interaction (2009), Biochem. Pharmacol., 77, 248-257.
[Kot-Leibovich 2009] Kot-Leibovich, H.; Fainsod, A. Ethanol induces embryonic malformations by competing for retinaldehyde dehydrogenase activity during vertebrate gastrulation (2009), Dis. Model. Mech., 2, 295-305.
[Fujiwara 2009] Fujiwara, K.; Kikuchi, M.; Horiguchi, K.; Kusumoto, K.; Kouki, T.; Kawanishi, K.; Yashiro, T. Estrogen receptor alpha regulates retinaldehyde dehydrogenase 1 expression in rat anterior pituitary cells (2009), Endocr. J., 56, 963-973.
[Kirschner 2010] Kirschner, R.D.; Rother, K.; Mueller, G.A.; Engeland, K. The retinal dehydrogenase/reductase retSDR1/DHRS3 gene is activated by p53 and p63 but not by mutants derived from tumors or EEC/ADULT malformation syndromes (2010), Cell Cycle, 9, 2177-2188.
[Bchini 2013a] Bchini, R.; Vasiliou, V.; Branlant, G.; Talfournier, F.; Rahuel-Clermont, S. Retinoic acid biosynthesis catalyzed by retinal dehydrogenases relies on a rate-limiting conformational transition associated with substrate recognition (2013), Chem. Biol. Interact., 202, 78-84.
[Wang 2011] Wang, C.; Kane, M.A.; Napoli, J.L. Multiple retinol and retinal dehydrogenases catalyze all-trans-retinoic acid biosynthesis in astrocytes (2011), J. Biol. Chem., 286, 6542-6553.
[Bchini 2013b] Bchini, R.; Vasiliou, V.; Branlant, G.; Talfournier, F.; Rahuel-Clermont, S. Retinoic acid biosynthesis catalyzed by retinal dehydrogenases relies on a rate-limiting conformational transition associated with substrate recognition (2013), Chem. Biol. Interact., 202, 78-84 .
[Zhang 2015] Zhang, M.; Liu, C.; Hu, M.Y.; Zhang, J.; Xu, P.; Li, F.; Zhong, Z.Y.; Liu, L.; Liu, X.D. High-fat diet enhanced retinal dehydrogenase activity, but suppressed retinol dehydrogenase activity in liver of rats (2015), J. Pharmacol. Sci., 127, 430-438 .
[Ito 2014] Ito, K.; Zolfaghari, R.; Hao, L.; Ross, A.C. Inflammation rapidly modulates the expression of ALDH1A1 (RALDH1) and vimentin in the liver and hepatic macrophages of rats in vivo (2014), Nutr. Metab., 11, 54 .
[Xu 2018] Xu, J.; Zhang, M.; Zhang, X.; Yang, H.; Sun, B.; Wang, Z.; Zhou, Y.; Wang, S.; Liu, X.; Liu, L. Contribution of hepatic retinaldehyde dehydrogenase induction to impairment of glucose metabolism by high-fat-diet feeding in C57BL/6J mice (2018), Basic Clin. Pharmacol. Toxicol., 123, 539-548 .
[Ma 2020] Ma, Z.; Jiang, L.; Li, G.; Liang, D.; Li, L.; Liu, L.; Jiang, C. Design, synthesis of 1,3-dimethylpyrimidine-2,4-diones as potent and selective aldehyde dehydrogenase 1A1 (ALDH1A1) inhibitors with glucose consumption improving activity (2020), Bioorg. Chem., 101, 103971 .
[BRENDA reference 762796] BRENDA reference 762796 
[Bui 2021] Bui, T.B.C.; Nosaki, S.; Kokawa, M.; Xu, Y.; Kitamura, Y.; Tanokura, M.; Hachimura, S.; Miyakawa, T. Evaluation of spice and herb as phyto-derived selective modulators of human retinaldehyde dehydrogenases using a simple in vitro method (2021), Biosci. Rep., 41, BSR20210491 .
[Jimenez 2019] Jimenez, R.; Pequerul, R.; Amor, A.; Lorenzo, J.; Metwally, K.; Aviles, F.X.; Pares, X.; Farres, J. Inhibitors of aldehyde dehydrogenases of the 1A subfamily as putative anticancer agents kinetic characterization and effect on human cancer cells (2019), Chem. Biol. Interact., 306, 123-130 .
[Farazuddin 2019] Farazuddin, M.; Goel, R.R.; Kline, N.J.; Landers, J.J.; O'Konek, J.J.; Baker, J.R. Nanoemulsion adjuvant augments retinaldehyde dehydrogenase activity in dendritic cells via MyD88 pathway (2019), Front. Immunol., 10, 916 .
[Jung 2017] Jung, K.; Hong, S.H.; Ngo, H.P.; Ho, T.H.; Ahn, Y.J.; Oh, D.K.; Kang, L.W. Crystal structures of an atypical aldehyde dehydrogenase having bidirectional oxidizing and reducing activities (2017), Int. J. Biol. Macromol., 105, 816-824 .
[Thangavelu 2019] Thangavelu, G.; Lee, Y.C.; Loschi, M.; Schaechter, K.M.; Feser, C.J.; Koehn, B.H.; Nowak, E.C.; Zeiser, R.; Serody, J.S.; Murphy, W.J.; Munn, D.H.; Chambon, P.; Noelle, R.J.; Blazar, B.R. Dendritic cell expression of retinal aldehyde dehydrogenase-2 controls graft-versus-host disease lethality (2019), J. Immunol., 202, 2795-2805 .
[Buchman 2017] Buchman, C.D.; Hurley, T.D. Inhibition of the aldehyde dehydrogenase 1/2 family by psoralen and coumarin derivatives (2017), J. Med. Chem., 60, 2439-2455 .
[Wang 2017] Wang, B.; Chen, X.; Wang, Z.; Xiong, W.; Xu, T.; Zhao, X.; Cao, Y.; Guo, Y.; Li, L.; Chen, S.; Huang, S.; Wang, X.; Fang, M.; Shen, Z. Aldehyde dehydrogenase 1A1 increases NADH levels and promotes tumor growth via glutathione/dihydrolipoic acid-dependent NAD+ reduction (2017), Oncotarget, 8, 67043-67055 .
[Park 2017] Park, J.W.; Jung, K.H.; Lee, J.H.; Moon, S.H.; Cho, Y.S.; Lee, K.H. Inhibition of aldehyde dehydrogenase 1 enhances the cytotoxic effect of retinaldehyde on A549 cancer cells (2017), Oncotarget, 8, 99382-99393 .
[BRENDA reference 763752] BRENDA reference 763752